MNXR132816: beta-lactamase

Reaction: 6-alpha-Hydroxymethylpenicillanate (MNXM166612) + H2O (WATER) = Substituted beta-amino acid (MNXM740674)
Not balanced or not checked.
EC numbers: 3.5.2.6 (beta-lactamase)

The same reaction in each source database:
- SABIO-RK 6610: H2O + 6-alpha-Hydroxymethylpenicillanate = Substituted beta-amino acid
